Pathway figure: Evolutionary Changes in Promoter and Enhancer Activity During Human Corticogenesis
Paper: Evolutionary Changes in Promoter and Enhancer Activity During Human Corticogenesis. Steven K. Reilly, et al. Science. ;347(6226):1155-1159. PMC4426903, F3
Automatic matches of the figure's words to Homo sapiens gene names (unchecked): EGFR, FOXC2, COL13A1, TBX2, TBX15, COL1A2, BMP4, FBN1, TGFBR3, FBLN5, COL1A1, NID2, PAPLN, STAT6, ENG, FBLN2, COL4A1, CDH5, NID1, COL18A1, TBX18, SOX13, COL15A1, SMAD5, SMAD1, SMAD4, SMAD7, SMAD6, EGF, SP1, SMAD2, SMAD3, NODAL
Automatic matches of the figure's words to Mus musculus gene names (unchecked): Egfr, Foxc2, Col13a1, Tbx2, Tbx15, Col1a2, Bmp4, Fbn1, Tgfbr3, Fbln5, Col1a1, Nid2, Papln, Stat6, Eng, Fbln2, Col4a1, Cdh5, Nid1, Col18a1, Tbx18, Sox13, Col15a1, Smad5, Smad1, Smad4, Smad7, Smad6, ras, Lbt1, Egf, Sp1, Smad2, Smad3, Nodal

Caption: A) Epigenetic gains mapped onto Module 10; genes associated with gains are highlighted as in . B). Fold enrichment of H3K27ac promoter or enhancer gains at each human time point in this module (* = BH permutation P value <0.01). C) Genes in the related FGF, TGFβ, BMP, and ECM signaling pathways are associated with gains from Module 10 (yellow stars) and Module 3 (red stars). Genes or gene families are highlighted in orange; associated biological processes are in green. The pathway shown is derived from KEGG pathway annotations.
